Target: GABRE
Organism: Homo sapiens
Identifier: P78334
Protein name: Gamma-aminobutyric acid receptor subunit epsilon

Regulation collected from pathway and interaction resources:
1. AR (Androgen receptor) regulates transcription of GABRE [HTRIdb; PMID 20610535]

Intercellular roles and location: cell surface, extracellular, ion channel, plasma membrane, receptor, transmembrane, transporter